Relations of Homo sapiens SLC5A8 in Comparative Toxicogenomics Database, through Pathway Commons
This database curates links between chemicals and genes. Its gene-to-gene pairs are inferred by rule, often only because both genes are linked to the same chemical, so the cited papers may not show a direct effect.

SLC5A8 is affected by 5-aza-2'-deoxycytidine [PMID 18559491]; CGP 52608 [PMID 28238834]; arsenite(3-) [PMID 23974009]; atrazine [PMID 22378314]; benzo[a]pyrene [PMID 22316170, 27901495]; caffeine [PMID 35688186]; cisplatin [PMID 30871063]; fonofos [PMID 22847954]; hydrogen peroxide [PMID 21179406]; ibuprofen [PMID 15090606, 16670197]; parathion [PMID 22847954]; probenecid [PMID 15090606]; terbufos [PMID 22847954].
SLC5A8 is in a complex with RORA.